ergosterol-ester (cpd16803) in ModelSEED biochemistry

formula C29H43O2R, charge 0; SMILES *C(=O)O[C@H]1CC[C@@]2(C)C(=CC=C3[C@@H]4CC[C@H]([C@H](C)/C=C/[C@H](C)C(C)C)[C@@]4(C)CC[C@@H]32)C1

Synonyms: ergosterol ester; ergosterol ester, yeast-specific; ergosterol esters; ergosteryl ester; ergosteryl esters

ChEBI 52320; BiGG ergstest_SC

Formed in:
- Ergosterol + Acyl-CoA <=> CoA + ergosterol-ester (rxn12855)
- 0.02 Palmitoyl-CoA + 0.03 strcoa + 0.01 Ergosterol + 0.015 Myristoyl-CoA + 0.655 Hexadecenoyl-CoA + 0.01 Hexacosanoyl-CoA + 0.27 Octadecenoyl-CoA <=> CoA + 0.01 ergosterol-ester (rxn13257)
- Ergosterol + an acyl-CoA <=> CoA + ergosterol-ester (rxn50195)
Consumed in:
- 0.005603 Ergosterol + 3.2e-05 Lanosterol + 0.000114 Fecosterol + 1.5e-05 Zymosterol + 0.000125 5,7,22,24(28)-Ergostatetraenol + 0.000373 ps_BS + 0.000697 Phosphatidylethanolamine + 0.002884 Lecithin + 0.000781 Triglyceride + 0.001531 1-Phosphatidyl-myo-inositol + 9.6e-05 Episterol + 5.6e-05 4,4-dimethylzymosterol + 0.000812 ergosterol-ester + 6.6e-05 inositol-mannose-P-inositol-P-D-ceramide + 0.000351 inositol-mannose-P-inositol-P-P-ceramide + 0.000206 acyl-acid <=> lipids (rxn12877)
- 0.005155 Ergosterol + 7.4e-05 Lanosterol + 6.8e-05 Fecosterol + 1.5e-05 Zymosterol + 0.000167 5,7,22,24(28)-Ergostatetraenol + 0.000302 ps_BS + 8.3e-05 Phosphatidylethanolamine + 0.00166 Lecithin + 0.003618 Triglyceride + 0.001656 1-Phosphatidyl-myo-inositol + 6.2e-05 Episterol + 4.6e-05 4,4-dimethylzymosterol + 0.004632 ergosterol-ester + 9e-06 inositol-mannose-P-inositol-P-D-ceramide + 7.5e-05 inositol-mannose-P-inositol-P-P-ceramide + 0.000723 acyl-acid <=> lipids (rxn13038)
- H2O + ergosterol-ester <=> H+ + Ergosterol + acyl-acid (rxn13094)
- H2O + 0.01 ergosterol-ester <=> 0.02 Palmitate + 0.03 ocdca + 0.01 Ergosterol + 0.015 Myristic acid + 0.655 hexadecenoate + 0.01 hexacosanoate + 0.27 octadecenoate (rxn13258)
- H2O + ergosterol-ester <=> Ergosterol + a carboxylate (rxn50204)